Rybp (MGI:MGI:1929059)
Organism: Mus musculus
Type: Gene Ontology causal activity model

Annotated activities:
- Rybp has DNA binding [direct assay: PMID 15574595]
- Rybp acts causally upstream of or within negative regulation of transcription by RNA polymerase II [direct assay: PMID 10369680]
- Rybp has protein binding; input Cbx2 [physical interaction: PMID 10369680]
- Rybp has protein binding; input L3mbtl2 [physical interaction: PMID 22770845]
- Rybp has protein binding; input Rnf2 [physical interaction: PMID 10369680]
- Rybp has protein binding [physical interaction: PMID 10369680]
- Rybp has protein binding; input Ring1 [physical interaction: PMID 10369680]
- Rybp has protein binding; input Yy1 [physical interaction: PMID 21530438]
- Rybp has protein binding; input Zfp42 [physical interaction: PMID 21530438]
- Rybp has transcription corepressor activity [direct assay: PMID 10369680]
Other statements:
- Rybp (located in nucleoplasm) [direct assay: PMID 10369680]
- Rybp (located in nucleus) [direct assay: PMID 22770845]